# The High-Density Elastomeric Cl- Nanochannel (HDE-ClNC) Family (TC 1.D.309)

Transporter Classification Database family. Class 1: Channels/Pores; subclass 1.D: Non-Ribosomally Synthesized Channels.

The High-Density Elastomeric Cl- Nanochannel (HDE-ClNC) Family Mechanosensitive ion channels play crucial roles in physiological activities, where small mechanical stimuli induce the membrane tension, trigger the ion channels' deformation, and are further transformed into significant electrochemical signals. Artificial ion channels with stiff moduli have been developed to mimic mechanosensory behaviors, exhibiting an electrochemical response by the high-pressure-induced flow. However, fabricating flexible mechanosensitive channels capable of regulating specific ion transport upon dramatic deformation is challenging. Li et al. 2023 demonstrated bioinspired high-density elastomeric channels self-assembled by polyisoprene-b-poly4-vinylpyridine, which exhibit ultra-mechanosensitive chloride ion transport resulting from nanochannel deformation. The PI-formed continuous elastic matrix can transmit external forces into internal tensions, while P4VP forms transmembrane chloride channels that undergo dramatic deformation and respond to mechanical stimuli. The integrated and flexible chloride channels present a dramatic and stable electrochemical signal toward a low pressure of 0.2 mbar. This demonstrates the artificial mechanosensory chloride channels, which could provide a promising avenue for designing flexible and responsive channel systems (Li et al. 2023).